3-hydroxy-4-methoxyphenethylamine
Mus musculus, Comparative Toxicogenomics Database, MeSH C031065

3-hydroxy-4-methoxyphenethylamine results in increased activity of protein:
- Taar1 (PMID 19725810)

Interactions in context:
- [3-hydroxy-4-methoxyphenethylamine results in increased activity of TAAR1 protein] which results in increased abundance of Cyclic AMP (PMID 19725810)
